Huayu Tongluo Recipe Attenuates Renal Oxidative Stress and Inflammation through the Activation of AMPK/Nrf2 Signaling Pathway in Streptozotocin- (STZ-) Induced Diabetic Rats
Huayu Tongluo Recipe Attenuates Renal Oxidative Stress and Inflammation through the Activation of AMPK/Nrf2 Signaling Pathway in Streptozotocin- (STZ-) Induced Diabetic Rats. Yachun Li, et al. Evid Based Complement Alternat Med. 2021;2021:5873007. PMC8337136, F8

Schematic overview of HTR's effect on renal fibrosis in STZ-induced diabetic rats. ECM accumulation, the characteristic of fibrosis, is a main pathological change in DN. As we all know, oxidative stress and inflammation, which promote each other, are the critical causes of TGF-β1-induced excessive synthesis and deposition of ECM in DN. Interestingly, AMPK acts as the upstream of Nrf2. The activation of AMPK/Nrf2 pathway can inhibit the Nox4-induced oxidative stress and attenuate NFκB-induced inflammation. HTR enhances the activity of AMPK/Nrf2 pathway and suppresses oxidative stress and inflammation, thereby decreasing the ECM deposition and delaying the progression of fibrosis in DN (⟶: activated; ⊣: inhibited).

Text mining of the figure suggests these Homo sapiens genes: PRKAA1, PRKAA2, PRKAB1, PRKAB2, PRKAG1, PRKAG2, PRKAG3, GABPA, NFE2L2, NOX4, NFIB, TNF, CCL2, TGFB1
